Hbb-b1: innate immunity interactions
Curated in InnateDB. Organism: Mus musculus.

- Pias3 interacts with Hbb-b1 (physical association; Hbb-b1 dna). chromatin immunoprecipitation assay, erythroid progenitor cell, erythroleukemia cell line, PMID 25713074